EC 1.1.1.86: ketol-acid reductoisomerase (NADP+) (BRENDA) (part 4 of 7)
Reaction: (2R)-2,3-dihydroxy-3-methylbutanoate + NADP+ = (2S)-2-hydroxy-2-methyl-3-oxobutanoate + NADPH + H+

KM (continued):
- 1080 mM for pyruvate (pH 8.0 25°C); Streptomyces pristinaespiralis [Verdel-Aranda 2015]
- 11.2 mM for NADPH (pH 7.3, 30°C); Corynebacterium glutamicum [Leyval 2003]
- 1120 mM for pyruvate (pH 8.0 25°C); Streptomyces lividans [Verdel-Aranda 2015]
- 1140 mM for pyruvate (pH 8.0 25°C); Streptomyces viridifaciens [Verdel-Aranda 2015]
- 12 mM for 2-hydroxy-2-ethyl-3-oxobutanoate (pH 8.0 25°C); Streptomyces coelicolor [Verdel-Aranda 2015]
- 12 mM for 2-Hydroxy-2-methyl-3-oxobutanoate (pH 8.0 25°C); Streptomyces coelicolor [Verdel-Aranda 2015]
- 1200 mM for pyruvate (pH 8.0 25°C); Streptomyces avermitilis [Verdel-Aranda 2015]
- 13 mM for 3-Hydroxy-3-methyl-2-oxobutanoate (pH 8.0 25°C); Streptomyces avermitilis [Verdel-Aranda 2015]
- 13.6 mM for 3-hydroxypyruvate (pH 8.0, 37°C, mutant K155R); Escherichia coli [Tyagi 2005a]
- 15.3 mM for 3-hydroxypyruvate (pH 8.0, 37°C, mutant K155Q); Escherichia coli [Tyagi 2005a]
- 2 mM for 2-Hydroxy-2-methyl-3-oxobutanoate (pH 8.0 25°C); Streptomyces ambofaciens [Verdel-Aranda 2015]
- 2.028 mM for 2-acetolactate (pH 8.0, 37°C, mutant E289D); Escherichia coli [Tyagi 2005a]
- 2.1 mM for 3-hydroxypyruvate (at pH 8.5 and 37°C); Mycobacterium tuberculosis [Lv 2016]
- 2.16 mM for (2S)-2-acetolactate (pH 8.0, 22°C); Corynebacterium glutamicum [Lee 2019]
- 2.3 mM for 3-Hydroxy-3-methyl-2-oxobutanoate (pH 8.0 25°C); Corynebacterium glutamicum [Verdel-Aranda 2015]
- 2.4 mM for 2-acetolactate (pH 8.0, 25°C); Campylobacter jejuni [Wun 2020]
- 2.5 mM for 2-hydroxy-2-ethyl-3-oxobutanoate (pH 8.0 25°C); Streptomyces griseus [Verdel-Aranda 2015]
- 2.6 mM for 2-hydroxy-2-ethyl-3-oxobutanoate (pH 8.0 25°C); Streptomyces avermitilis [Verdel-Aranda 2015]
- 2.66 mM for 3-hydroxypyruvate (pH 8.0, 37°C, mutant K155E); Escherichia coli [Tyagi 2005a]
- 2.69 mM for (S)-2-acetolactate (pH 7.5, 55°C, 5 mM Mg2+, cofactor: NADH); Saccharolobus solfataricus [Chen 2019]
- 2.96 mM for 3-hydroxypyruvate (pH 8.0, 37°C, wild-type enzyme); Escherichia coli [Tyagi 2005a]
- 20 mM for 3-hydroxy-3-ethyl-2-oxobutanoate (pH 8.0 25°C); Streptomyces coelicolor, Streptomyces lividans, Streptomyces ambofaciens [Verdel-Aranda 2015]
- 25 mM for 2-hydroxy-2-ethyl-3-oxobutanoate (pH 8.0 25°C); Streptomyces viridifaciens [Verdel-Aranda 2015]
- 3 mM for 3-Hydroxy-3-methyl-2-oxobutanoate (pH 8.0 25°C); Streptomyces coelicolor [Verdel-Aranda 2015]
- 3.15 mM for 2-ketovalerate (pH 8.0, 37°C, wild-type enzyme); Escherichia coli [Tyagi 2005a]
- 3.32 mM for 3-hydroxypyruvate (pH 8.0, 37°C, mutant E393D); Escherichia coli [Tyagi 2005a]
- 3.67 mM for 3-hydroxypyruvate (pH 8.0, 37°C, mutant E213D); Escherichia coli [Tyagi 2005a]
- 30 mM for 2-Methylacetoacetate (pH 8.0 25°C); Streptomyces avermitilis [Verdel-Aranda 2015]
- 30 mM for Hydroxypyruvate (pH 8.0 25°C); Streptomyces griseus [Verdel-Aranda 2015]
- 35 mM for 2-Methylacetoacetate (pH 8.0 25°C); Streptomyces griseus [Verdel-Aranda 2015]
- 35 mM for 3-hydroxy-3-ethyl-2-oxobutanoate (pH 8.0 25°C); Streptomyces griseus [Verdel-Aranda 2015]
- 4 mM for 3-Hydroxy-3-methyl-2-oxobutanoate (pH 8.0 25°C); Streptomyces lividans, Streptomyces ambofaciens [Verdel-Aranda 2015]
- 4.43 mM for (S)-2-acetolactate (pH 7.5, 55°C, 5 mM Mg2+, cofactor: NADPH); Saccharolobus solfataricus [Chen 2019]
- 4.56 mM for 2-Ketobutyrate (pH 8.0, 37°C, wild-type enzyme); Escherichia coli [Tyagi 2005a]
- 40 mM for 2-Methylacetoacetate (pH 8.0 25°C); Corynebacterium glutamicum, Streptomyces pristinaespiralis, Streptomyces ambofaciens [Verdel-Aranda 2015]
- 40 mM for 3-hydroxy-3-ethyl-2-oxobutanoate (pH 8.0 25°C); Streptomyces avermitilis [Verdel-Aranda 2015]
- 40 mM for Hydroxypyruvate (pH 8.0 25°C); Corynebacterium glutamicum, Streptomyces coelicolor [Verdel-Aranda 2015]
- 45 mM for 2-Methylacetoacetate (pH 8.0 25°C); Streptomyces lividans [Verdel-Aranda 2015]
- 45 mM for 3-hydroxy-3-ethyl-2-oxobutanoate (pH 8.0 25°C); Streptomyces coelicolor [Verdel-Aranda 2015]
- 5 mM for 2-hydroxy-2-ethyl-3-oxobutanoate (pH 8.0 25°C); Streptomyces lividans [Verdel-Aranda 2015]
- 5 mM for 3-hydroxy-3-ethyl-2-oxobutanoate (pH 8.0 25°C); Corynebacterium glutamicum [Verdel-Aranda 2015]
- 5 mM for 3-Hydroxy-3-methyl-2-oxobutanoate (pH 8.0 25°C); Streptomyces viridifaciens [Verdel-Aranda 2015]
- 5.5 mM for 2-acetolactate; Vigna radiata var. radiata [Satyanarayana 1965]
- 50 mM for 2-Methylacetoacetate (pH 8.0 25°C); Streptomyces viridifaciens, Streptomyces coelicolor, Streptomyces lividans [Verdel-Aranda 2015]
- 50 mM for 3-hydroxy-3-ethyl-2-oxobutanoate (pH 8.0 25°C); Streptomyces viridifaciens, Streptomyces pristinaespiralis, Streptomyces lividans [Verdel-Aranda 2015]
- 50 mM for Hydroxypyruvate (pH 8.0 25°C); Streptomyces viridifaciens, Streptomyces lividans, Streptomyces ambofaciens [Verdel-Aranda 2015]
- 6 mM for (2S)-2-acetolactate (pH 8.0, 25°C); Mycobacterium tuberculosis [Wun 2020]
- 6.7 mM for 2-hydroxy-2-ethyl-3-oxobutanoate (pH 8.0 25°C); Streptomyces ambofaciens [Verdel-Aranda 2015]
- 6.91 mM for 2-ketoisovalerate (pH 8.0, 37°C, wild-type enzyme); Escherichia coli [Tyagi 2005a]
- 60 mM for 2-Methylacetoacetate (pH 8.0 25°C); Streptomyces coelicolor [Verdel-Aranda 2015]
- 60 mM for Hydroxypyruvate (pH 8.0 25°C); Streptomyces pristinaespiralis, Streptomyces avermitilis [Verdel-Aranda 2015]
- 67 mM for 2-hydroxy-2-ethyl-3-oxobutanoate (pH 8.0 25°C); Streptomyces coelicolor [Verdel-Aranda 2015]
- 7.43 mM for 3-hydroxypyruvate (pH 8.0, 37°C, mutant H132Q); Escherichia coli [Tyagi 2005a]
- 7.64 mM for 3-hydroxypyruvate (pH 8.0, 37°C, mutant D217N); Escherichia coli [Tyagi 2005a]
- 700 mM for pyruvate (pH 8.0 25°C); Streptomyces coelicolor [Verdel-Aranda 2015]
- 71 mM for 2-hydroxy-2-ethyl-3-oxobutanoate (pH 8.0 25°C); Streptomyces lividans [Verdel-Aranda 2015]
- 75 mM for 2-hydroxy-2-ethyl-3-oxobutanoate (pH 8.0 25°C); Corynebacterium glutamicum [Verdel-Aranda 2015]
- 8 mM for 2-Hydroxy-2-methyl-3-oxobutanoate (pH 8.0 25°C); Corynebacterium glutamicum [Verdel-Aranda 2015]
- 8 mM for 3-Hydroxy-3-methyl-2-oxobutanoate (pH 8.0 25°C); Streptomyces griseus [Verdel-Aranda 2015]
- 8.5 mM for 3-hydroxypyruvate (pH 8.0, 37°C, mutant E389D); Escherichia coli [Tyagi 2005a]
- 8.6 mM for 3-Hydroxy-3-methyl-2-oxobutanoate (pH 8.0 25°C); Streptomyces pristinaespiralis, Streptomyces lividans [Verdel-Aranda 2015]
- 8.88 mM for 3-hydroxypyruvate (pH 8.0, 37°C, mutant E389Q); Escherichia coli [Tyagi 2005a]
- 9 mM for 2-Hydroxy-2-methyl-3-oxobutanoate (pH 8.0 25°C); Streptomyces pristinaespiralis [Verdel-Aranda 2015]
- 9.3 mM for 2-Hydroxy-2-methyl-3-oxobutanoate (pH 8.0 25°C); Streptomyces lividans [Verdel-Aranda 2015]
- 950 mM for pyruvate (pH 8.0 25°C); Streptomyces coelicolor [Verdel-Aranda 2015]

kcat:
- 0.0000933 s-1 for NADPH (pH 8.0, 22°C, reaction with acetolactate, mutant enzyme K75Q); Escherichia coli [Rane 1997]
- 0.00015 s-1 for NADP+ (pH 8.0, 22°C, reaction with 2,3-dihydroxy-3-methylbutanoate, mutant enzyme R68Q); Escherichia coli [Rane 1997]
- 0.0002 s-1 for NADP+ (pH 8.0, 22°C, reaction with 2,3-dihydroxy-3-methylbutanoate, mutant enzyme R76Q); Escherichia coli [Rane 1997]
- 0.00023 s-1 for (2S)-2-acetolactate (pH 8.0, 25°C); Staphylococcus aureus [Patel 2017]
- 0.00023 s-1 for (S)-2-acetolactate (pH 8.0, 25°C); Staphylococcus aureus [Patel 2017]
- 0.000317 s-1 for NADP+ (pH 8.0, 22°C, reaction with 2,3-dihydroxy-3-methylbutanoate, mutant enzyme K69L); Escherichia coli [Rane 1997]
- 0.000667 s-1 for NADP+ (pH 8.0, 22°C, reaction with 2,3-dihydroxy-3-methylbutanoate, mutant enzyme K75Q); Escherichia coli [Rane 1997]
- 0.00183 s-1 for NADH (wild type enzyme); Escherichia coli [Rane 1997]
- 0.0027 s-1 for NADH (pH 8.0, 22°C); Corynebacterium glutamicum [Lee 2019]
- 0.004 s-1 for NADPH (mutant G50D/S52D, pH not specified in the publication, temperature not specified in the publication); Methanococcus aeolicus [Brinkmann-Chen 2013]
- 0.00417 s-1 for 2,3-Dihydroxy-3-methylbutanoate (pH 7.4, 25°C); Escherichia coli [Aulabaugh 1990]
- 0.00433 s-1 for NADPH (pH 8, 22°C, mutant enzyme R76Q/R68A); Escherichia coli [Rane 1997]
- 0.00617 s-1 for NADPH (pH 8.0, 22°C, reaction with acetolactate, mutant enzyme R76Q); Escherichia coli [Rane 1997]
- 0.00667 s-1 for NADPH (pH 8.0, 22°C, reaction with acetolactate, mutant enzyme R68Q); Escherichia coli [Rane 1997]
- 0.01 s-1 for NADH (pH 7.5, 55°C, 5 mM Mg2+, cofactor: NADH); Saccharolobus solfataricus [Chen 2019]
- 0.01 s-1 for NADPH (mutant R48P/S51L/S52D/R84A, pH not specified in the publication, temperature not specified in the publication); Alicyclobacillus acidocaldarius subsp. acidocaldarius [Brinkmann-Chen 2013]
- 0.01 s-1 for NADPH (pH 7.5, 55°C, 5 mM Mg2+, cofactor: NADH); Saccharolobus solfataricus [Chen 2019]
- 0.011 s-1 for (S)-2-acetolactate (pH 7.5, 55°C, 5 mM Mg2+, cofactor: NADH); Saccharolobus solfataricus [Chen 2019]
- 0.013 s-1 for (S)-2-acetolactate (pH 7.5, 55°C, 5 mM Mg2+, cofactor: NADPH); Saccharolobus solfataricus [Chen 2019]
- 0.013 s-1 for NADPH (mutant R48P/S51L/S52D, pH not specified in the publication, temperature not specified in the publication); Alicyclobacillus acidocaldarius subsp. acidocaldarius [Brinkmann-Chen 2013]
- 0.021 s-1 for pyruvate (pH 8.0, 37°C); Escherichia coli [Tyagi 2005a]
- 0.03 s-1 for NADH (mutant R48P/S51L/S52D/R84A, pH not specified in the publication, temperature not specified in the publication); Alicyclobacillus acidocaldarius subsp. acidocaldarius [Brinkmann-Chen 2013]
- 0.03 s-1 for NADPH (pH 8, 22°C, mutant enzyme R76D); Escherichia coli [Rane 1997]
- 0.032 s-1 for NADH (mutant R48P/S51L/S52D, pH not specified in the publication, temperature not specified in the publication); Alicyclobacillus acidocaldarius subsp. acidocaldarius [Brinkmann-Chen 2013]
- 0.0328 s-1 for NADPH (pH 8.0, 22°C, mutant enzyme R68D/K69L/K75V/R76D); Escherichia coli [Rane 1997]
- 0.0367 s-1 for NADH (pH 8, 22°C, mutant enzyme R76Q/R68A); Escherichia coli [Rane 1997]
- 0.05 s-1 for 2-ketovalerate (pH 8.0, 37°C); Escherichia coli [Tyagi 2005a]
- 0.055 s-1 for (S)-2-acetolactate (pH 8.0, 25°C, 2 mM Mg2+, cofactor: NADH); Sulfolobus acidocaldarius [Chen 2018]
- 0.056 s-1 for NADH (pH 8.0, 25°C); Sulfolobus acidocaldarius [Chen 2018]
- 0.058 s-1 for (S)-2-acetolactate (pH 8.0, 25°C, 2 mM Mg2+, cofactor: NADPH); Sulfolobus acidocaldarius [Chen 2018]
- 0.06 s-1 for (S)-2-acetolactate (pH 8.0, 25°C, 10 mM Mg2+, cofactor: NADH); Sulfolobus acidocaldarius [Chen 2018]
- 0.064 s-1 for NADPH (pH 8.0, 25°C); Sulfolobus acidocaldarius [Chen 2018]
- 0.068 s-1 for (S)-2-acetolactate (pH 8.0, 25°C, 10 mM Mg2+, cofactor: NADPH); Sulfolobus acidocaldarius [Chen 2018]
- 0.0883 s-1 for NADH (pH 8, 22°C, mutant enzyme R68D/K69L/K75V/R76D and mutant enzyme R76D); Escherichia coli [Rane 1997]
- 0.1 s-1 for NADPH (wild-type enzyme, pH 8.0, 30°C); Streptococcus pneumoniae [Kim 2019]
- 0.11 s-1 for NADPH (mutant enzyme S53G, pH 8.0, 30°C); Streptococcus pneumoniae [Kim 2019]
- 0.12 s-1 for 2-hydroxy-2-ethyl-3-oxobutanoate (pH 8.0 25°C); Streptomyces lividans [Verdel-Aranda 2015]
- 0.12 s-1 for NADPH (mutant enzyme D191K, pH 8.0, 30°C); Streptococcus pneumoniae [Kim 2019]
- 0.12 s-1 for NADPH (mutant enzyme E195A, pH 8.0, 30°C); Streptococcus pneumoniae [Kim 2019]
- 0.12 s-1 for NADPH (mutant enzyme S53T, pH 8.0, 30°C); Streptococcus pneumoniae [Kim 2019]
- 0.12 s-1 for NADPH (pH 8, 22°C, wild type enzyme); Escherichia coli [Rane 1997]
- 0.13 s-1 for NADPH (mutant enzyme D83G, pH 8.0, 30°C); Streptococcus pneumoniae [Kim 2019]
- 0.14 s-1 for NADPH (mutant enzyme S53K, pH 8.0, 30°C); Streptococcus pneumoniae [Kim 2019]
- 0.15 s-1 for NADH (mutant G50D/S52D, pH not specified in the publication, temperature not specified in the publication); Methanococcus aeolicus [Brinkmann-Chen 2013]
- 0.15 s-1 for NADPH (mutant enzyme D191G, pH 8.0, 30°C); Streptococcus pneumoniae [Kim 2019]
- 0.157 s-1 for (S)-2-acetolactate (pH 8.0, 37°C, 2 mM Mg2+, cofactor: NADH); Sulfolobus acidocaldarius [Chen 2018]
- 0.16 s-1 for NADPH (mutant enzyme R49G, pH 8.0, 30°C); Streptococcus pneumoniae [Kim 2019]
- 0.164 s-1 for (S)-2-acetolactate (pH 8.0, 37°C, 10 mM Mg2+, cofactor: NADH); Sulfolobus acidocaldarius [Chen 2018]
- 0.167 s-1 for 2-Ketobutyrate (pH 8.0, 37°C); Escherichia coli [Tyagi 2005a]
- 0.17 s-1 for NADPH (mutant enzyme S53A, pH 8.0, 30°C); Streptococcus pneumoniae [Kim 2019]
- 0.18 s-1 for 2-hydroxy-2-ethyl-3-oxobutanoate (pH 8.0 25°C); Streptomyces pristinaespiralis [Verdel-Aranda 2015]
- 0.18 s-1 for 3-hydroxy-3-ethyl-2-oxobutanoate (pH 8.0 25°C); Corynebacterium glutamicum [Verdel-Aranda 2015]
- 0.18 s-1 for NADPH (mutant enzyme E195K, pH 8.0, 30°C); Streptococcus pneumoniae [Kim 2019]
- 0.18 s-1 for NADPH (mutant enzyme R49A, pH 8.0, 30°C); Streptococcus pneumoniae [Kim 2019]
- 0.18 s-1 for NADPH (mutant enzyme R49E, pH 8.0, 30°C); Streptococcus pneumoniae [Kim 2019]
- 0.182 s-1 for 2-ketoisovalerate (pH 8.0, 37°C); Escherichia coli [Tyagi 2005a]
- 0.192 s-1 for (S)-2-acetolactate (pH 8.0, 37°C, 2 mM Mg2+, cofactor: NADPH); Sulfolobus acidocaldarius [Chen 2018]
- 0.194 s-1 for 2-ketopantoate (pH 8.0, 37°C); Escherichia coli [Tyagi 2005a]
- 0.195 s-1 for (S)-2-acetolactate (pH 8.0, 37°C, 10 mM Mg2+, cofactor: NADPH); Sulfolobus acidocaldarius [Chen 2018]
- 0.2 s-1 for Hydroxypyruvate (pH 8.0, 25°C); Mycobacterium tuberculosis [Wun 2020]
- 0.212 s-1 for NADPH (pH 8.0, 22°C, reaction with acetolactate, mutant enzyme K69L); Escherichia coli [Rane 1997]
- 0.228 s-1 for NADPH (pH 8.0, 22°C); Corynebacterium glutamicum [Lee 2019]
- 0.235 s-1 for (2S)-2-acetolactate (pH 8.0, 22°C); Corynebacterium glutamicum [Lee 2019]
- 0.24 s-1 for 2-Hydroxy-2-methyl-3-oxobutanoate (pH 8.0 25°C); Streptomyces coelicolor, Streptomyces avermitilis [Verdel-Aranda 2015]
- 0.25 s-1 for NADPH (mutant enzyme E195S, pH 8.0, 30°C); Streptococcus pneumoniae [Kim 2019]
- 0.26 s-1 for NADH (wild-type, pH not specified in the publication, temperature not specified in the publication); Alicyclobacillus acidocaldarius subsp. acidocaldarius [Brinkmann-Chen 2013]
- 0.28 s-1 for 2-Hydroxy-2-methyl-3-oxobutanoate (pH 8.0 25°C); Streptomyces lividans [Verdel-Aranda 2015]
- 0.3 s-1 for 2-hydroxy-2-ethyl-3-oxobutanoate (pH 8.0 25°C); Streptomyces viridifaciens [Verdel-Aranda 2015]
- 0.3 s-1 for 3-Hydroxy-3-methyl-2-oxobutanoate (pH 8.0 25°C); Streptomyces coelicolor [Verdel-Aranda 2015]
- 0.3 s-1 for Hydroxypyruvate (pH 8.0, 25°C); Campylobacter jejuni [Wun 2020]
- 0.3 s-1 for NADH (wild-type, pH not specified in the publication, temperature not specified in the publication); Methanococcus aeolicus [Brinkmann-Chen 2013]
- 0.39 s-1 for 2-hydroxy-2-ethyl-3-oxobutanoate (pH 8.0 25°C); Streptomyces coelicolor [Verdel-Aranda 2015]
- 0.4 s-1 for 2-hydroxy-2-ethyl-3-oxobutanoate (pH 8.0 25°C); Streptomyces avermitilis [Verdel-Aranda 2015]
- 0.4 s-1 for 2-Methylacetoacetate (pH 8.0 25°C); Corynebacterium glutamicum [Verdel-Aranda 2015]
- 0.4 s-1 for 3-Hydroxy-3-methyl-2-oxobutanoate (pH 8.0 25°C); Streptomyces lividans [Verdel-Aranda 2015]
- 0.42 s-1 for 2-Hydroxy-2-methyl-3-oxobutanoate (pH 8.0 25°C); Streptomyces griseus [Verdel-Aranda 2015]
- 0.44 s-1 for 2-hydroxy-2-ethyl-3-oxobutanoate (pH 8.0 25°C); Streptomyces griseus [Verdel-Aranda 2015]
- 0.444 s-1 for (S)-2-acetolactate (pH 8.0, 60°C, 6 mM Mg2+, cofactor: NADH); Sulfolobus acidocaldarius [Chen 2018]
- 0.5 s-1 for 2-Methylacetoacetate (pH 8.0 25°C); Streptomyces lividans [Verdel-Aranda 2015]
- 0.5 s-1 for 3-hydroxy-3-ethyl-2-oxobutanoate (pH 8.0 25°C); Streptomyces viridifaciens [Verdel-Aranda 2015]
- 0.5 s-1 for 3-Hydroxy-3-methyl-2-oxobutanoate (pH 8.0 25°C); Streptomyces griseus [Verdel-Aranda 2015]
- 0.5 s-1 for Hydroxypyruvate (pH 8.0 25°C); Corynebacterium glutamicum, Streptomyces coelicolor [Verdel-Aranda 2015]
- 0.526 s-1 for (S)-2-acetolactate (pH 8.0, 60°C, 2 mM Mg2+, cofactor: NADH); Sulfolobus acidocaldarius [Chen 2018]
- 0.594 s-1 for 3-hydroxy-2-ketobutyrate (pH 8.0, 37°C); Escherichia coli [Tyagi 2005a]
- 0.6 s-1 for 2-Methylacetoacetate (pH 8.0 25°C); Streptomyces coelicolor [Verdel-Aranda 2015]
- 0.63 s-1 for 2-Hydroxy-2-methyl-3-oxobutanoate (pH 8.0 25°C); Streptomyces ambofaciens [Verdel-Aranda 2015]
- 0.66 s-1 for NADPH (wild-type, pH not specified in the publication, temperature not specified in the publication); Alicyclobacillus acidocaldarius subsp. acidocaldarius [Brinkmann-Chen 2013]
- 0.67 s-1 for 2-Methylacetoacetate (pH 8.0 25°C); Streptomyces lividans [Verdel-Aranda 2015]
- 0.7 s-1 for 2-acetolactate (pH 8.0, 25°C); Campylobacter jejuni [Wun 2020]
- 0.7 s-1 for 2-Hydroxy-2-methyl-3-oxobutanoate (pH 8.0 25°C); Streptomyces lividans [Verdel-Aranda 2015]
- 0.7 s-1 for Hydroxypyruvate (pH 8.0 25°C); Streptomyces lividans [Verdel-Aranda 2015]
- 0.7 s-1 for NADPH (wild-type, pH not specified in the publication, temperature not specified in the publication); Methanococcus aeolicus [Brinkmann-Chen 2013]
- 0.77 s-1 for (S)-2-acetolactate (wild type enzyme, with NADPH as cosubstrate, at pH 7.0 and 50°C); Meiothermus ruber [Reisse 2015]
- 0.8 s-1 for 3-hydroxy-3-ethyl-2-oxobutanoate (pH 8.0 25°C); Streptomyces coelicolor, Streptomyces avermitilis [Verdel-Aranda 2015]
- 0.8 s-1 for 3-Hydroxy-3-methyl-2-oxobutanoate (pH 8.0 25°C); Streptomyces ambofaciens [Verdel-Aranda 2015]
- 0.876 s-1 for (S)-2-acetolactate (pH 8.0, 60°C, 10 mM Mg2+, cofactor: NADPH); Sulfolobus acidocaldarius [Chen 2018]
- 0.9 s-1 for 2-hydroxy-2-ethyl-3-oxobutanoate (pH 8.0 25°C); Corynebacterium glutamicum [Verdel-Aranda 2015]
- 0.9 s-1 for 3-hydroxy-3-ethyl-2-oxobutanoate (pH 8.0 25°C); Streptomyces lividans, Streptomyces ambofaciens [Verdel-Aranda 2015]
- 0.9 s-1 for 3-Hydroxy-3-methyl-2-oxobutanoate (pH 8.0 25°C); Corynebacterium glutamicum [Verdel-Aranda 2015]
- 0.957 s-1 for (S)-2-acetolactate (pH 8.0, 60°C, 2 mM Mg2+, cofactor: NADPH); Sulfolobus acidocaldarius [Chen 2018]
- 0.98 s-1 for NADPH (wild type enzyme, at pH 7.0 and 50°C); Meiothermus ruber [Reisse 2015]
- 1 s-1 for 2-Methylacetoacetate (pH 8.0 25°C); Streptomyces coelicolor [Verdel-Aranda 2015]
- 1 s-1 for 3-hydroxy-3-ethyl-2-oxobutanoate (pH 8.0 25°C); Streptomyces griseus [Verdel-Aranda 2015]
- 1 s-1 for Hydroxypyruvate (pH 8.0 25°C); Streptomyces ambofaciens [Verdel-Aranda 2015]
- 1 s-1 for pyruvate (pH 8.0 25°C); Streptomyces griseus [Verdel-Aranda 2015]
- 1.05 s-1 for 2-Methylacetoacetate (pH 8.0 25°C); Streptomyces griseus [Verdel-Aranda 2015]
- 1.09 s-1 for (S)-2-acetolactate (wild type enzyme, with NADH as cosubstrate, at pH 7.0 and 50°C); Meiothermus ruber [Reisse 2015]
- 1.1 s-1 for 2-Hydroxy-2-methyl-3-oxobutanoate (pH 8.0 25°C); Streptomyces coelicolor [Verdel-Aranda 2015]
- 1.2 s-1 for 2-acetolactate (at pH 8.0, temperature not specified in the publication); Escherichia coli [Tadrowski 2016]
- 1.2 s-1 for 2-Methylacetoacetate (pH 8.0 25°C); Streptomyces ambofaciens [Verdel-Aranda 2015]
- 1.2 s-1 for 3-Hydroxy-3-methyl-2-oxobutanoate (pH 8.0 25°C); Streptomyces avermitilis [Verdel-Aranda 2015]
- 1.3 s-1 for (S)-2-acetolactate (mutant enzyme T84S, with NADH as cosubstrate, at pH 7.0 and 50°C); Meiothermus ruber [Reisse 2015]
- 1.3 s-1 for 2-hydroxy-2-ethyl-3-oxobutanoate (pH 8.0 25°C); Streptomyces ambofaciens [Verdel-Aranda 2015]
- 1.3 s-1 for 3-hydroxy-3-ethyl-2-oxobutanoate (pH 8.0 25°C); Streptomyces lividans [Verdel-Aranda 2015]
- 1.4 s-1 for (S)-2-acetolactate (at pH 8.5 and 37°C); Mycobacterium tuberculosis [Lv 2016]
- 1.4 s-1 for 2-acetolactate (at pH 8.0, temperature not specified in the publication); Oryza sativa [Tadrowski 2016]
- 1.4 s-1 for 3-hydroxy-3-ethyl-2-oxobutanoate (pH 8.0 25°C); Streptomyces pristinaespiralis [Verdel-Aranda 2015]
- 1.5 s-1 for Hydroxypyruvate (pH 8.0 25°C); Streptomyces griseus [Verdel-Aranda 2015]
- 1.8 s-1 for 2-acetolactate (pH 7.4, 25°C); Escherichia coli [Aulabaugh 1990]
- 1.8 s-1 for 2-Methylacetoacetate (pH 8.0 25°C); Streptomyces avermitilis [Verdel-Aranda 2015]
- 1.8 s-1 for 3-hydroxy-3-ethyl-2-oxobutanoate (pH 8.0 25°C); Streptomyces coelicolor [Verdel-Aranda 2015]
- 12.5 s-1 for 3-hydroxypyruvate (at pH 8.5 and 37°C); Mycobacterium tuberculosis [Lv 2016]
- 18.3 s-1 for 2-acetolactate (30°C); Salmonella enterica subsp. enterica serovar Typhimurium [Hofler 1975]
- 2 s-1 for 2-Hydroxy-2-methyl-3-oxobutanoate (pH 8.0 25°C); Escherichia coli, Streptomyces viridifaciens [Verdel-Aranda 2015]
- 2 s-1 for 2-Methylacetoacetate (pH 8.0 25°C); Streptomyces viridifaciens, Streptomyces pristinaespiralis [Verdel-Aranda 2015]
- 2 s-1 for Hydroxypyruvate (pH 8.0 25°C); Streptomyces viridifaciens, Streptomyces pristinaespiralis, Streptomyces avermitilis [Verdel-Aranda 2015]
- 2.2 s-1 for 3-Hydroxy-3-methyl-2-oxobutanoate (pH 8.0 25°C); Streptomyces coelicolor [Verdel-Aranda 2015]
- 2.231 s-1 for 2-acetolactate (pH 8.0, 37°C); Escherichia coli [Tyagi 2005a]
- 2.5 s-1 for 3-Hydroxy-3-methyl-2-oxobutanoate (pH 8.0 25°C); Streptomyces viridifaciens [Verdel-Aranda 2015]
- 2.8 s-1 for 3-Hydroxy-3-methyl-2-oxobutanoate (pH 8.0 25°C); Streptomyces lividans [Verdel-Aranda 2015]
- 2.8 s-1 for pyruvate (pH 8.0 25°C); Streptomyces coelicolor [Verdel-Aranda 2015]
- 26 s-1 for 3-hydroxypyruvate (at pH 8.0, temperature not specified in the publication); Escherichia coli [Tadrowski 2016]
- 3 s-1 for pyruvate (pH 8.0 25°C); Streptomyces pristinaespiralis, Streptomyces lividans [Verdel-Aranda 2015]
- 3.1 s-1 for 3-Hydroxy-3-methyl-2-oxobutanoate (pH 8.0 25°C); Escherichia coli [Verdel-Aranda 2015]
- 3.2 s-1 for 2-hydroxy-2-ethyl-3-oxobutanoate (pH 8.0 25°C); Streptomyces coelicolor [Verdel-Aranda 2015]
- 3.2 s-1 for 2-Hydroxy-2-methyl-3-oxobutanoate (pH 8.0 25°C); Corynebacterium glutamicum [Verdel-Aranda 2015]
- 3.5 s-1 for 2-hydroxy-2-ethyl-3-oxobutanoate (pH 8.0 25°C); Escherichia coli [Verdel-Aranda 2015]
- 3.511 s-1 for 3-hydroxy-3-methyl-2-ketobutyrate (pH 8.0, 37°C); Escherichia coli [Tyagi 2005a]
- 3.6 s-1 for 2-hydroxy-2-ethyl-3-oxobutanoate (pH 8.0 25°C); Streptomyces lividans [Verdel-Aranda 2015]
- 3.6 s-1 for 2-Hydroxy-2-methyl-3-oxobutanoate (pH 8.0 25°C); Streptomyces pristinaespiralis [Verdel-Aranda 2015]
- 3.6 s-1 for pyruvate (pH 8.0 25°C); Streptomyces avermitilis [Verdel-Aranda 2015]
- 3.7 s-1 for (2S)-2-acetolactate (pH 8.0, 25°C); Mycobacterium tuberculosis [Wun 2020]
- 3.8 s-1 for 3-hydroxy-3-ethyl-2-oxobutanoate (pH 8.0 25°C); Escherichia coli [Verdel-Aranda 2015]
- 3.81 s-1 for (S)-2-acetolactate (mutant enzyme T84S, with NADPH as cosubstrate, at pH 7.0 and 50°C); Meiothermus ruber [Reisse 2015]
- 4.5 s-1 for 3-hydroxypyruvate (at pH 8.0, temperature not specified in the publication); Oryza sativa [Tadrowski 2016]
- 5.2 s-1 for 3-Hydroxy-3-methyl-2-oxobutanoate (pH 8.0 25°C); Streptomyces pristinaespiralis [Verdel-Aranda 2015]
- 5.376 s-1 for 3-hydroxypyruvate (pH 8.0, 37°C); Escherichia coli [Tyagi 2005a]
- 5.6 s-1 for pyruvate (pH 8.0 25°C); Streptomyces coelicolor [Verdel-Aranda 2015]
- 5.7 s-1 for pyruvate (pH 8.0 25°C); Streptomyces viridifaciens [Verdel-Aranda 2015]
- 6.3 s-1 for pyruvate (pH 8.0 25°C); Streptomyces ambofaciens [Verdel-Aranda 2015]
- 6.7 s-1 for pyruvate (pH 8.0 25°C); Streptomyces lividans [Verdel-Aranda 2015]
- 78.3 s-1 for 2-aceto-2-hydroxybutyrate (30°C); Salmonella enterica subsp. enterica serovar Typhimurium [Hofler 1975]
- 8.6 s-1 for pyruvate (pH 8.0 25°C); Corynebacterium glutamicum [Verdel-Aranda 2015]

kcat/KM:
- 0.001 mM-1 s-1 for pyruvate (pH 8.0 25°C); Streptomyces griseus [Verdel-Aranda 2015]
- 0.0024 mM-1 s-1 for pyrroline-5-carboxylate (pH 8.0 25°C); Streptomyces griseus, Streptomyces coelicolor [Verdel-Aranda 2015]
- 0.0028 mM-1 s-1 for pyrroline-5-carboxylate (pH 8.0 25°C); Streptomyces pristinaespiralis [Verdel-Aranda 2015]
- 0.0029 mM-1 s-1 for (S)-2-acetolactate (pH 7.5, 55°C, 5 mM Mg2+, cofactor: NADPH); Saccharolobus solfataricus [Chen 2019]
- 0.003 mM-1 s-1 for pyrroline-5-carboxylate (pH 8.0 25°C); Streptomyces coelicolor [Verdel-Aranda 2015]
- 0.003 mM-1 s-1 for pyruvate (pH 8.0 25°C); Streptomyces pristinaespiralis, Streptomyces coelicolor, Streptomyces lividans, Streptomyces avermitilis [Verdel-Aranda 2015]
- 0.0037 mM-1 s-1 for pyrroline-5-carboxylate (pH 8.0 25°C); Streptomyces lividans [Verdel-Aranda 2015]
- 0.0038 mM-1 s-1 for pyrroline-5-carboxylate (pH 8.0 25°C); Streptomyces viridifaciens [Verdel-Aranda 2015]
- 0.00383 mM-1 s-1 for (S)-2-acetolactate (pH 7.5, 55°C, 5 mM Mg2+, cofactor: NADH); Saccharolobus solfataricus [Chen 2019]
- 0.0046 mM-1 s-1 for NADH (wild-type, pH not specified in the publication, temperature not specified in the publication); Methanococcus aeolicus [Brinkmann-Chen 2013]
- 0.005 mM-1 s-1 for pyruvate (pH 8.0 25°C); Streptomyces viridifaciens [Verdel-Aranda 2015]
- 0.0056 mM-1 s-1 for pyrroline-5-carboxylate (pH 8.0 25°C); Streptomyces avermitilis [Verdel-Aranda 2015]
- 0.006 mM-1 s-1 for pyrroline-5-carboxylate (pH 8.0 25°C); Streptomyces ambofaciens [Verdel-Aranda 2015]
- 0.006 mM-1 s-1 for pyruvate (pH 8.0 25°C); Streptomyces lividans, Streptomyces ambofaciens [Verdel-Aranda 2015]
- 0.0061 mM-1 s-1 for pyrroline-5-carboxylate (pH 8.0 25°C); Streptomyces lividans [Verdel-Aranda 2015]
- 0.0062 mM-1 s-1 for NADH (mutant G50D/S52D, pH not specified in the publication, temperature not specified in the publication); Methanococcus aeolicus [Brinkmann-Chen 2013]
- 0.008 mM-1 s-1 for pyruvate (pH 8.0 25°C); Corynebacterium glutamicum, Streptomyces coelicolor [Verdel-Aranda 2015]
- 0.01 mM-1 s-1 for 2-Methylacetoacetate (pH 8.0 25°C); Corynebacterium glutamicum, Streptomyces coelicolor, Streptomyces lividans [Verdel-Aranda 2015]
- 0.01 mM-1 s-1 for 3-hydroxy-3-ethyl-2-oxobutanoate (pH 8.0 25°C); Streptomyces viridifaciens [Verdel-Aranda 2015]
- 0.01 mM-1 s-1 for NADPH (mutant R48P/S51L/S52D/R84A, pH not specified in the publication, temperature not specified in the publication); Alicyclobacillus acidocaldarius subsp. acidocaldarius [Brinkmann-Chen 2013]
- 0.012 mM-1 s-1 for 2-hydroxy-2-ethyl-3-oxobutanoate (pH 8.0 25°C); Corynebacterium glutamicum, Streptomyces viridifaciens [Verdel-Aranda 2015]
- 0.013 mM-1 s-1 for NADPH (mutant R48P/S51L/S52D, pH not specified in the publication, temperature not specified in the publication); Alicyclobacillus acidocaldarius subsp. acidocaldarius [Brinkmann-Chen 2013]
- 0.015 mM-1 s-1 for 2-Methylacetoacetate (pH 8.0 25°C); Streptomyces lividans [Verdel-Aranda 2015]
- 0.018 mM-1 s-1 for 2-hydroxy-2-ethyl-3-oxobutanoate (pH 8.0 25°C); Streptomyces pristinaespiralis [Verdel-Aranda 2015]
- 0.02 mM-1 s-1 for 2-Hydroxy-2-methyl-3-oxobutanoate (pH 8.0 25°C); Streptomyces coelicolor [Verdel-Aranda 2015]
- 0.02 mM-1 s-1 for 2-Methylacetoacetate (pH 8.0 25°C); Streptomyces coelicolor [Verdel-Aranda 2015]
- 0.02 mM-1 s-1 for 3-hydroxy-3-ethyl-2-oxobutanoate (pH 8.0 25°C); Streptomyces avermitilis [Verdel-Aranda 2015]
- 0.02 mM-1 s-1 for Hydroxypyruvate (pH 8.0 25°C); Streptomyces ambofaciens [Verdel-Aranda 2015]
- 0.028 mM-1 s-1 for 3-hydroxy-3-ethyl-2-oxobutanoate (pH 8.0 25°C); Streptomyces griseus, Streptomyces pristinaespiralis [Verdel-Aranda 2015]
- 0.03 mM-1 s-1 for 2-Hydroxy-2-methyl-3-oxobutanoate (pH 8.0 25°C); Streptomyces lividans [Verdel-Aranda 2015]
- 0.03 mM-1 s-1 for 2-Methylacetoacetate (pH 8.0 25°C); Streptomyces griseus, Streptomyces ambofaciens [Verdel-Aranda 2015]
- 0.03 mM-1 s-1 for 3-Hydroxy-3-methyl-2-oxobutanoate (pH 8.0 25°C); Streptomyces coelicolor [Verdel-Aranda 2015]
- 0.03 mM-1 s-1 for Hydroxypyruvate (pH 8.0 25°C); Streptomyces pristinaespiralis [Verdel-Aranda 2015]
- 0.032 mM-1 s-1 for 2-hydroxy-2-ethyl-3-oxobutanoate (pH 8.0 25°C); Streptomyces coelicolor [Verdel-Aranda 2015]
- 0.036 mM-1 s-1 for 3-hydroxy-3-ethyl-2-oxobutanoate (pH 8.0 25°C); Corynebacterium glutamicum [Verdel-Aranda 2015]
- 0.04 mM-1 s-1 for 2-Methylacetoacetate (pH 8.0 25°C); Streptomyces viridifaciens [Verdel-Aranda 2015]
- 0.04 mM-1 s-1 for 3-hydroxy-3-ethyl-2-oxobutanoate (pH 8.0 25°C); Streptomyces coelicolor [Verdel-Aranda 2015]
- 0.04 mM-1 s-1 for Hydroxypyruvate (pH 8.0 25°C); Streptomyces griseus, Streptomyces lividans [Verdel-Aranda 2015]
- 0.043 mM-1 s-1 for NADPH (wild-type, pH not specified in the publication, temperature not specified in the publication); Methanococcus aeolicus [Brinkmann-Chen 2013]
- 0.045 mM-1 s-1 for 3-hydroxy-3-ethyl-2-oxobutanoate (pH 8.0 25°C); Streptomyces ambofaciens [Verdel-Aranda 2015]
- 0.045 mM-1 s-1 for 3-Hydroxy-3-methyl-2-oxobutanoate (pH 8.0 25°C); Streptomyces lividans [Verdel-Aranda 2015]
- 0.046 mM-1 s-1 for 3-hydroxy-3-ethyl-2-oxobutanoate (pH 8.0 25°C); Streptomyces lividans [Verdel-Aranda 2015]
- 0.047 mM-1 s-1 for 2-hydroxy-2-ethyl-3-oxobutanoate (pH 8.0 25°C); Streptomyces coelicolor [Verdel-Aranda 2015]
- 0.048 mM-1 s-1 for 2-hydroxy-2-ethyl-3-oxobutanoate (pH 8.0 25°C); Streptomyces lividans [Verdel-Aranda 2015]
- 0.05 mM-1 s-1 for 2-hydroxy-2-ethyl-3-oxobutanoate (pH 8.0 25°C); Streptomyces lividans [Verdel-Aranda 2015]
- 0.05 mM-1 s-1 for 2-Methylacetoacetate (pH 8.0 25°C); Streptomyces pristinaespiralis [Verdel-Aranda 2015]
- 0.05 mM-1 s-1 for Hydroxypyruvate (pH 8.0 25°C); Streptomyces viridifaciens, Streptomyces avermitilis [Verdel-Aranda 2015]
- 0.05 mM-1 s-1 for NADPH (mutant G50D/S52D, pH not specified in the publication, temperature not specified in the publication); Methanococcus aeolicus [Brinkmann-Chen 2013]
- 0.054 mM-1 s-1 for NADH (pH 8.0, 22°C); Corynebacterium glutamicum [Lee 2019]
- 0.06 mM-1 s-1 for 2-Methylacetoacetate (pH 8.0 25°C); Streptomyces avermitilis [Verdel-Aranda 2015]
- 0.06 mM-1 s-1 for Hydroxypyruvate (pH 8.0 25°C); Corynebacterium glutamicum, Streptomyces coelicolor [Verdel-Aranda 2015]
- 0.0631 mM-1 s-1 for NADPH (pH 7.5, 55°C, 5 mM Mg2+, cofactor: NADH); Saccharolobus solfataricus [Chen 2019]
- 0.0714 mM-1 s-1 for NADH (pH 7.5, 55°C, 5 mM Mg2+, cofactor: NADH); Saccharolobus solfataricus [Chen 2019]
- 0.11 mM-1 s-1 for (2S)-2-acetolactate (pH 8.0, 22°C); Corynebacterium glutamicum [Lee 2019]
- 0.12 mM-1 s-1 for (S)-2-acetolactate (pH 8.0, 25°C, 2 mM Mg2+, cofactor: NADH); Sulfolobus acidocaldarius [Chen 2018]
- 0.153 mM-1 s-1 for 2-hydroxy-2-ethyl-3-oxobutanoate (pH 8.0 25°C); Streptomyces avermitilis [Verdel-Aranda 2015]
- 0.16 mM-1 s-1 for NADPH (mutant enzyme E195A, pH 8.0, 30°C); Streptococcus pneumoniae [Kim 2019]
- 0.17 mM-1 s-1 for NADPH (mutant enzyme E195S, pH 8.0, 30°C); Streptococcus pneumoniae [Kim 2019]
- 0.176 mM-1 s-1 for 2-hydroxy-2-ethyl-3-oxobutanoate (pH 8.0 25°C); Streptomyces griseus [Verdel-Aranda 2015]
- 0.194 mM-1 s-1 for 2-hydroxy-2-ethyl-3-oxobutanoate (pH 8.0 25°C); Streptomyces ambofaciens [Verdel-Aranda 2015]
- 0.2 mM-1 s-1 for 3-Hydroxy-3-methyl-2-oxobutanoate (pH 8.0 25°C); Streptomyces ambofaciens [Verdel-Aranda 2015]
- 0.2 mM-1 s-1 for NADPH (mutant enzyme E195K, pH 8.0, 30°C); Streptococcus pneumoniae [Kim 2019]
- 0.21 mM-1 s-1 for NADPH (mutant enzyme D191K, pH 8.0, 30°C); Streptococcus pneumoniae [Kim 2019]
- 0.25 mM-1 s-1 for NADPH (mutant enzyme S53A, pH 8.0, 30°C); Streptococcus pneumoniae [Kim 2019]
- 0.3 mM-1 s-1 for 2-Hydroxy-2-methyl-3-oxobutanoate (pH 8.0 25°C); Streptomyces avermitilis [Verdel-Aranda 2015]
- 0.3 mM-1 s-1 for NADPH (mutant enzyme R49A, pH 8.0, 30°C); Streptococcus pneumoniae [Kim 2019]
- 0.3 mM-1 s-1 for NADPH (mutant enzyme S53K, pH 8.0, 30°C); Streptococcus pneumoniae [Kim 2019]
- 0.315 mM-1 s-1 for 2-Hydroxy-2-methyl-3-oxobutanoate (pH 8.0 25°C); Streptomyces ambofaciens [Verdel-Aranda 2015]
- 0.32 mM-1 s-1 for (S)-2-acetolactate (pH 8.0, 25°C, 2 mM Mg2+, cofactor: NADPH); Sulfolobus acidocaldarius [Chen 2018]
- 0.33 mM-1 s-1 for (S)-2-acetolactate (pH 8.0, 25°C, 10 mM Mg2+, cofactor: NADH); Sulfolobus acidocaldarius [Chen 2018]
- 0.34 mM-1 s-1 for NADPH (mutant enzyme S53T, pH 8.0, 30°C); Streptococcus pneumoniae [Kim 2019]
- 0.35 mM-1 s-1 for 2-Hydroxy-2-methyl-3-oxobutanoate (pH 8.0 25°C); Streptomyces griseus [Verdel-Aranda 2015]
- 0.38 mM-1 s-1 for NADPH (mutant enzyme R49E, pH 8.0, 30°C); Streptococcus pneumoniae [Kim 2019]
- 0.39 mM-1 s-1 for NADPH (mutant enzyme D83G, pH 8.0, 30°C); Streptococcus pneumoniae [Kim 2019]
- 0.391 mM-1 s-1 for 3-Hydroxy-3-methyl-2-oxobutanoate (pH 8.0 25°C); Corynebacterium glutamicum [Verdel-Aranda 2015]
- 0.4 mM-1 s-1 for 2-Hydroxy-2-methyl-3-oxobutanoate (pH 8.0 25°C); Corynebacterium glutamicum, Streptomyces pristinaespiralis [Verdel-Aranda 2015]
- 0.42 mM-1 s-1 for NADPH (mutant enzyme D191G, pH 8.0, 30°C); Streptococcus pneumoniae [Kim 2019]
- 0.43 mM-1 s-1 for NADPH (mutant enzyme R49G, pH 8.0, 30°C); Streptococcus pneumoniae [Kim 2019]
- 0.49 mM-1 s-1 for (S)-2-acetolactate (pH 8.0, 25°C, 10 mM Mg2+, cofactor: NADPH); Sulfolobus acidocaldarius [Chen 2018]
- 0.5 mM-1 s-1 for 3-Hydroxy-3-methyl-2-oxobutanoate (pH 8.0 25°C); Streptomyces viridifaciens [Verdel-Aranda 2015]
- 0.52 mM-1 s-1 for 3-Hydroxy-3-methyl-2-oxobutanoate (pH 8.0 25°C); Streptomyces avermitilis [Verdel-Aranda 2015]
- 0.53 mM-1 s-1 for 3-Hydroxy-3-methyl-2-oxobutanoate (pH 8.0 25°C); Streptomyces pristinaespiralis [Verdel-Aranda 2015]
- 0.55 mM-1 s-1 for Hydroxypyruvate (pH 8.0, 25°C); Campylobacter jejuni [Wun 2020]
- 0.55 mM-1 s-1 for NADPH (mutant enzyme S53G, pH 8.0, 30°C); Streptococcus pneumoniae [Kim 2019]
- 0.583 mM-1 s-1 for 2-Hydroxy-2-methyl-3-oxobutanoate (pH 8.0 25°C); Streptomyces lividans [Verdel-Aranda 2015]
- 0.63 mM-1 s-1 for (2S)-2-acetolactate (pH 8.0, 25°C); Mycobacterium tuberculosis [Wun 2020]
- 0.687 mM-1 s-1 for 2-Hydroxy-2-methyl-3-oxobutanoate (pH 8.0 25°C); Streptomyces coelicolor [Verdel-Aranda 2015]
- 0.7 mM-1 s-1 for 3-Hydroxy-3-methyl-2-oxobutanoate (pH 8.0 25°C); Streptomyces lividans [Verdel-Aranda 2015]
- 0.7 mM-1 s-1 for NADH (mutant R48P/S51L/S52D, pH not specified in the publication, temperature not specified in the publication); Alicyclobacillus acidocaldarius subsp. acidocaldarius [Brinkmann-Chen 2013]
- 0.733 mM-1 s-1 for 3-Hydroxy-3-methyl-2-oxobutanoate (pH 8.0 25°C); Streptomyces coelicolor [Verdel-Aranda 2015]
- 0.77 mM-1 s-1 for Hydroxypyruvate (pH 8.0, 25°C); Mycobacterium tuberculosis [Wun 2020]
- 0.85 mM-1 s-1 for 3-Hydroxy-3-methyl-2-oxobutanoate (pH 8.0 25°C); Streptomyces griseus [Verdel-Aranda 2015]
- 0.95 mM-1 s-1 for (S)-2-acetolactate (pH 8.0, 37°C, 2 mM Mg2+, cofactor: NADH); Sulfolobus acidocaldarius [Chen 2018]

References:
[Satyanarayana 1965] Satyanarayana, T.; Radhakrishnan, A.N. Biosynthesis of valine and isoleucine in plants. 3. Reductoisomerase of Phaseolus radiatus (1965), Biochim. Biophys. Acta, 110, 380-388.
[Hofler 1975] Hofler, J.G.; Decedue, C.J.; Luginbuhl, G.H.; Reynolds, J.A.; Burns, R.O. The subunit structure of alpha-acetohydroxyacid isomeroreductase from Salmonella typhimurium (1975), J. Biol. Chem., 250, 877-882.
[Aulabaugh 1990] Aulabaugh, A.; Schloss, J.V. Oxalyl hydroxamates as reaction-intermediate analogues for ketol-acid reductoisomerase (1990), Biochemistry, 29, 2824-2830.
[Rane 1997] Rane, M.J.; Calvo, K.C. Reversal of the nucleotide specificity of ketol acid reductoisomerase by site-directed mutagenesis identifies the NADPH binding site (1997), Arch. Biochem. Biophys., 338, 83-89.
[Tyagi 2005a] Tyagi, R.; Lee, Y.T.; Guddat, L.W.; Duggleby, R.G. Probing the mechanism of the bifunctional enzyme ketol-acid reductoisomerase by site-directed mutagenesis of the active site (2005), FEBS J., 272, 593-602.
[Leyval 2003] Leyval, D.; Uy, D.; Delaunay, S.; Goergen, J.L.; Engasser, J.M. Characterisation of the enzyme activities involved in the valine biosynthetic pathway in a valine-producing strain of Corynebacterium glutamicum (2003), J. Biotechnol., 104, 241-252.
[Reisse 2015] Reisse, S.; Garbe, D.; Brueck, T. Identification and optimization of a novel thermo- and solvent stable ketol-acid reductoisomerase for cell free isobutanol biosynthesis (2015), Biochimie, 108, 76-84.
[Tadrowski 2016] Tadrowski, S.; Pedroso, M.M.; Sieber, V.; Larrabee, J.A.; Guddat, L.W.; Schenk, G. Metal ions play an essential catalytic role in the mechanism of ketol-acid reductoisomerase (2016), Chemistry, 22, 7427-7436.
[Lv 2016] Lv, Y.; Kandale, A.; Wun, S.J.; McGeary, R.P.; Williams, S.J.; Kobe, B.; Sieber, V.; Schembri, M.A.; Schenk, G.; Guddat, L.W. Crystal structure of Mycobacterium tuberculosis ketol-acid reductoisomerase at 1.0 A resolution - a potential target for anti-tuberculosis drug discovery (2016), FEBS J., 283, 1184-1196.
[Verdel-Aranda 2015] Verdel-Aranda, K.; Lopez-Cortina, S.T.; Hodgson, D.A.; Barona-Gomez, F. Molecular annotation of ketol-acid reductoisomerases from Streptomyces reveals a novel amino acid biosynthesis interlock mediated by enzyme promiscuity (2015), Microb. Biotechnol., 8, 239-252.
[Brinkmann-Chen 2013] Brinkmann-Chen, S.; Flock, T.; Cahn, J.; Snow, C.; Brustad, E.; McIntosh, J.; Meinhold, P.; Zhang, L.; Arnold, F. General approach to reversing ketol-acid reductoisomerase cofactor dependence from NADPH to NADH (2013), Proc. Natl. Acad. Sci. USA, 110, 10946-10951.
[Wun 2020] Wun, S.J.; Johnson, L.A.; You, L.; McGeary, R.P.; Brueck, T.; Schenk, G.; Guddat, L.W. Inhibition studies of ketol-acid reductoisomerases from pathogenic microorganisms (2020), Arch. Biochem. Biophys., 692, 108516 .
[Patel 2017] Patel, K.M.; Teran, D.; Zheng, S.; Kandale, A.; Garcia, M.; Lv, Y.; Schembri, M.A.; McGeary, R.P.; Schenk, G.; Guddat, L.W. Crystal structures of Staphylococcus aureus ketol-acid reductoisomerase in complex with two transition state analogues that have biocidal activity (2017), Chemistry, 23, 18289-18295 .
[Kim 2019] Kim, G.; Shin, D.; Lee, S.; Yun, J.; Lee, S. Crystal structure of ILvC, a ketol-acid reductoisomerase, from Streptococcus pneumoniae (2019), Crystals, 9, 551 .
[Lee 2019] Lee, D.; Hong, J.; Kim, K.J. Crystal structure and biochemical characterization of ketol-acid reductoisomerase from Corynebacterium glutamicum (2019), J. Agric. Food Chem., 67, 8527-8535 .
[Chen 2019] Chen, C.Y.; Chang, Y.C.; Lin, B.L.; Lin, K.F.; Huang, C.H.; Hsieh, D.L.; Ko, T.P.; Tsai, M.D. Use of cryo-EM To uncover structural bases of pH effect and cofactor bispecificity of ketol-acid reductoisomerase (2019), J. Am. Chem. Soc., 141, 6136-6140 .
[Chen 2018] Chen, C.; Ko, T.; Lin, K.; Lin, B.; Huang, C.; Chiang, C.; Horng, J. NADH/NADPH bi-cofactor-utilizing and thermoactive ketol-acid reductoisomerase from Sulfolobus acidocaldarius (2018), Sci. Rep., 8, 7176 .